fsta (ZFIN:ZDB-GENE-990714-11)
GO-CAM causal activity model. Organism: Danio rerio.

Annotated activities:
- fsta acts causally upstream of or within oocyte differentiation [author statement without traceable support: PMID 15329331]
- fsta acts causally upstream of or within dorsal/ventral pattern formation [direct assay: PMID 16890217]
- fsta acts causally upstream of or within midbrain development [mutant phenotype: PMID 20194436]
- fsta acts causally upstream of or within otic placode formation [genetic interaction: PMID 19418450]
- fsta acts causally upstream of or within embryonic viscerocranium morphogenesis [mutant phenotype: PMID 23209659]
- fsta acts causally upstream of or within determination of dorsal identity [mutant phenotype: PMID 9882485]
Other statements:
- fsta (located in extracellular region) [author statement without traceable support: PMID 9882485]